enkephalin, Ser(2), Leu(5), Thr(6)-
organism not stated, Comparative Toxicogenomics Database, MeSH C034318

Interactions in context:
- enkephalin, Ser(2), Leu(5), Thr(6)- binds to and results in increased activity of OPRD1 protein (PMID 2557556, 3015659)
